Caption: Variations in the metabolites of the glycolytic pathway and tricarboxylic acid cycle in HUVEC cell homogenates (n = 3, for each experiment). Endothelial cells were incubated over 24 h with 50 mg/L isolated human LDL (L); 50 mg/L oxidized LDL (O); 50 mg/L oxidized LDL + 40 mg/L HDL from wild type mice (OH); 50 mg/L oxidized LDL + 40 mg/L HDL from PON1(−/−) mice (KO); or with serum-free media as controls (C). *P < 0.05 with respect to L; †P < 0.05 with respect to O; ‡P < 0.05 with respect to OH.
Paper: Paraoxonase-1 Inhibits Oxidized Low-Density Lipoprotein-Induced Metabolic Alterations and Apoptosis in Endothelial Cells: A Nondirected Metabolomic Study. Anabel García-Heredia, et al. Mediators Inflamm. 2013;2013:156053. PMC3674710, F3
Pathway figure: Variations in the metabolites of the glycolytic pathway and tricarboxylic acid cycle in HUVEC cell homogenates (n = 3, for each experiment)
